DOCK7 (Homo sapiens): relations recorded in PhosphoSitePlus

DOCK7 has its phosphorylation controlled by ERBB2 [PMID 18426980, 27018747, 35915159].